Regulated entity: MYBPC3
Type: protein
Organism: Homo sapiens
Identifier: Q14896
Protein name: Myosin-binding protein C, cardiac-type

Curated causal relations that act on it:
- PDE4DIP (Myomegalin) up-regulates MYBPC3 by binding.
  Evidence (PMID 21569246; Homo sapiens): This study ascribes a novel function to mmgl isoform 4: it meets all criteria for classification as an akap, and we show that is involved in the phosphorylation of cmybpc as well as ctni, hence mmgl is an important regulator of cardiac contractility.
- PKA (protein family: PRKACA, PRKACG, PRKACB) up-regulates MYBPC3 by phosphorylation.
  Evidence (PMID 20151718; Homo sapiens, muscle; inferred from 70% family members): Phosphorylation of cmybp-c by pka speeds actomyosin interactions and contributes to increased cardiac contractility following _-adrenergic stimulation.7, 8 phosphorylation by pka is essential for proper cardiac function /for the human isoform, three pka sites were previously identified (ser275, ser284, and ser304) /our results indicate that pka phosphorylates up to four sites in both the murine and human m-domains including a novel site not previously described for either protein (ser307 for mouse and ser311 for human).
- PRKACA (cAMP-dependent protein kinase catalytic subunit alpha) up-regulates MYBPC3 by phosphorylation at Ser311 (SFRTPRDsKLEAPAE), Ser284 (AGGGRRIsDSHEDTG), Ser304 (SLLKKRDsFRTPRDS), Ser275 (LSAFRRTsLAGGGRR).
  Evidence (PMID 20151718; Homo sapiens, muscle): Phosphorylation of cmybp-c by pka speeds actomyosin interactions and contributes to increased cardiac contractility following _-adrenergic stimulation.7, 8 phosphorylation by pka is essential for proper cardiac function /for the human isoform, three pka sites were previously identified (ser275, ser284, and ser304) /our results indicate that pka phosphorylates up to four sites in both the murine and human m-domains including a novel site not previously described for either protein (ser307 for mouse and ser311 for human).
- PRKACB (cAMP-dependent protein kinase catalytic subunit beta) up-regulates MYBPC3 by phosphorylation at Ser311 (SFRTPRDsKLEAPAE), Ser284 (AGGGRRIsDSHEDTG), Ser304 (SLLKKRDsFRTPRDS), Ser275 (LSAFRRTsLAGGGRR).
  Evidence (PMID 20151718; Homo sapiens): Phosphorylation of cmybp-c by pka speeds actomyosin interactions and contributes to increased cardiac contractility following _-adrenergic stimulation./Phosphorylation by pka is essential for proper cardiac function /for the human isoform, three pka sites were previously identified (ser275, ser284, and ser304) /our results indicate that pka phosphorylates up to four sites in both the murine and human m-domains including a novel site not previously described for either protein (ser307 for mouse and ser311 for human).
  Evidence (PMID 20151718; Homo sapiens, muscle): Phosphorylation of cmybp-c by pka speeds actomyosin interactions and contributes to increased cardiac contractility following _-adrenergic stimulation.7, 8 phosphorylation by pka is essential for proper cardiac function /for the human isoform, three pka sites were previously identified (ser275, ser284, and ser304) /our results indicate that pka phosphorylates up to four sites in both the murine and human m-domains including a novel site not previously described for either protein (ser307 for mouse and ser311 for human).
- PRKACG (cAMP-dependent protein kinase catalytic subunit gamma) up-regulates MYBPC3 by phosphorylation at Ser311 (SFRTPRDsKLEAPAE), Ser284 (AGGGRRIsDSHEDTG), Ser275 (LSAFRRTsLAGGGRR), Ser304 (SLLKKRDsFRTPRDS).
  Evidence (PMID 20151718; Homo sapiens, muscle): Phosphorylation of cmybp-c by pka speeds actomyosin interactions and contributes to increased cardiac contractility following _-adrenergic stimulation.7, 8 phosphorylation by pka is essential for proper cardiac function /for the human isoform, three pka sites were previously identified (ser275, ser284, and ser304) /our results indicate that pka phosphorylates up to four sites in both the murine and human m-domains including a novel site not previously described for either protein (ser307 for mouse and ser311 for human).
- PRKCD (Protein kinase C delta type) up-regulates MYBPC3 by phosphorylation at Ser304 (SLLKKRDsFRTPRDS), Ser284 (AGGGRRIsDSHEDTG), Ser275 (LSAFRRTsLAGGGRR).
  Evidence (PMID 17075052; Homo sapiens, heart): The triple aspartic acid mutation shows greater distance between the two thick myosin filaments (affects the steric arrangement of the filament distances) in heart tissue. Mutation is cardioprotective during stress (ischemia-reprofusion injury) against apoptosis similar to isoproterenol treatment.